Relations of Homo sapiens MIR452 in Comparative Toxicogenomics Database, through Pathway Commons

MIR452 is affected by 17beta-estradiol [PMID 22113133]; Arsenic [PMID 30114287]; Radon [PMID 23294299]; acrolein [PMID 24812010]; all-trans-retinoic acid [PMID 23284745]; biphenyl-4-amine [PMID 24857880]; chenodeoxycholic acid [PMID 27174168]; formaldehyde [PMID 21147603]; hydrogen peroxide [PMID 26339600]; paracetamol [PMID 28545106]; sodium arsenite [PMID 28972549, 34032870]; vinclozolin [PMID 36498866].